Reaction: H(+) (MNXM1) [side 1] + ADP (MNXM40333) [side 1] + loliose (MNXM5813) [side 1] + phosphate (MNXM9) [side 1] = ATP (MNXM3) [side 1] + loliose (MNXM5813) [side 2] + H2O (WATER) [side 1]
Mass and charge balanced. Transport between compartments.
Compounds:
- H(+) (MNXM1; mnx:PROTON), H, charge 1, SMILES [H+]
- ADP (MNXM40333; chebi:456216), C10H12N5O10P2, charge -3, SMILES NC1=NC=NC2=C1N=CN2[C@@H]1O[C@H](COP(=O)([O-])OP(=O)([O-])[O-])[C@@H](O)[C@H]1O
- loliose (MNXM5813; chebi:50661), C18H32O16, charge 0, SMILES OC[C@H]1O[C@H](O[C@@H]2[C@@H](O)[C@@H](O[C@]3(CO)O[C@H](CO)[C@@H](O)[C@@H]3O)O[C@H](CO)[C@H]2O)[C@H](O)[C@@H](O)[C@H]1O
- phosphate (MNXM9; chebi:43474), HO4P, charge -2, SMILES [H]OP(=O)([O-])[O-]
- ATP (MNXM3; chebi:30616), C10H12N5O13P3, charge -4, SMILES NC1=NC=NC2=C1N=CN2[C@@H]1O[C@H](COP(=O)([O-])OP(=O)([O-])OP(=O)([O-])[O-])[C@@H](O)[C@H]1O
- H2O (WATER; mnx:WATER), H2O, charge 0, SMILES [H]O[H]

The same reaction in each source database:
- ModelSEED: H2O [inside] + ATP [inside] + alpha-D-Gal-(1->3)-alpha-D-Gal-(1->2)-beta-D-Fru [outside] = ADP [inside] + Phosphate [inside] + H+ [inside] + alpha-D-Gal-(1->3)-alpha-D-Gal-(1->2)-beta-D-Fru [inside]

Names: ATP phosphohydrolase (disaccharide-importing); 3.6.3.18-RXN.ce.metaexp.CPD-10682_CPD-10682; oligosaccharide-transporting ATPase
EC numbers: 3.6.3.18 (Transferred entry: 7.5.2.2)
Source identifiers: ModelSEED rxn18492
MetaNetX MNXR174812
